# 6-Tuliposide A
KEGG compound C20577
Also called: 6-O-(4-Hydroxy-2-methylenebutanoyl)-D-glucose

Properties
- Formula: C11H18O8
- Exact mass: 278.1002
- Mol weight: 278.26

Reactions
- 6-Tuliposide A <=> Tulipalin A + D-Glucose (R10494, EC 4.2.99.22)

Cross-references
- CAS: 19870-31-6
- PubChem: 172232314
